Curated chemical-gene interactions, Comparative Toxicogenomics Database
Organism: Rattus norvegicus

The compound affects the expression of protein:
- Bglap (PMID 21306167)

The compound results in increased secretion of protein:
- Pth (PMID 21306167)

Compound: N-(1-ethyl-1-(4-methylphenyl)propyl)-7,7-dimethyl-5-phenyl-4,5,6,7-tetrahydropyrazolo(1,5-a)pyrimidine-3-carboxamide (MeSH C558527)
